Regulon: yxaF regulon
Organism: Bacillus subtilis subsp. subtilis str. 168
Source: Abasy Atlas
Regulator gene: BSU39990, transcriptional regulator of qdoI

Repressed targets (3):
- yxaF (BSU39990), HTH-type transcriptional regulator YxaF: weak evidence
- qdoI (BSU39980), quercetin dioxygenase: weak evidence
- yxaH (BSU39970), hypothetical protein: weak evidence
